Candidate Homo sapiens genes, from OCR of the figure and alias matching: HSPA1A, HSPA4, HSP90AA1, HSP90B1, TRAP1, HSP90AB1, ST13, STIP1, HOPX, TF, TPT1, CDK5R1, PTGES3, TMED10, TMED10P1, H3P17, FKBP4, FKBP5, GCLC, UGCG

Caption: The glucocorticoid receptor signaling pathway. The cytosolic glucocorticoid receptor alpha (GRα) is associated with several chaperone proteins including heat-shock protein (HSP) 70, HOP, and HSP 90. After the recruitment of p23 and displacement of HSP 70 and HOP into the complex, the GRα achieves “client-maturation” and is able to bind to glucocorticoids (GCs). Immunophilins influence the affinity of GC binding with FKBP51 decreasing GC-GRα affinity and FKBP52 increasing GC-GRα affinity. These chaperone proteins facilitate the translocation of GC-GRα to the nucleus. The nuclear GC-GRα complex monomer, together with other transcription factors (TFs), functions as a transrepressor to inhibit gene expression. The GC-GR complex may also dimerize and function as a transactivator to increase gene expression. The GR beta (GRβ) is an alternatively spliced, dominant negative form of GRα. Created with Biorender.com
Paper: Glucocorticoid-Induced Ocular Hypertension and Glaucoma. Devon Hori Harvey, et al. Clin Ophthalmol. 2024;18(NA). PMC10878139, F1
Pathway figure: Glucocorticoid receptor signaling pathway
